# Pirimicarb
KEGG compound C11079

[Properties]
- Formula: C11H18N4O2
- Exact mass: 238.1430
- Mol weight: 238.29

[Classification]
- Pesticides > Pesticides > Insecticides > Carbamate insecticides

[Cross-references]
- CAS: 23103-98-2
- PubChem: 13261
- ChEBI: 8248
- NIKKAJI: J1.871F
